Enolase (gene ENO, UniProt Q1JML5, HMDBP13104); also called 2-phospho-D-glycerate hydro-lyase, 2-phosphoglycerate dehydratase

Organism: Streptococcus pyogenes MGAS9429
EC: 4.2.1.11
Specific function: Catalyzes the reversible conversion of 2-phosphoglycerate into phosphoenolpyruvate. It is essential for the degradation of carbohydrates via glycolysis.
Domains: Enolase_C (PF00113), Enolase_N (PF03952)

Pathways
Biosynthesis of amino acids (map01230); Biosynthesis of secondary metabolites (map01110); Carbon metabolism (map01200); glycolysis; Glycolysis / Gluconeogenesis (map00010); Methane metabolism (map00680); Microbial metabolism in diverse environments (map01120); RNA degradation (map03018)

Gene Ontology
Biological process: glycolysis
Cellular component: cell surface; extracellular region; phosphopyruvate hydratase complex
Molecular function: magnesium ion binding; phosphopyruvate hydratase activity

References
PMID 16636287